Pathway figure: Toll-like receptor 4 (TLR4) antagonists as potential therapeutics for intestinal inflammation
Paper: Toll-like receptor 4 (TLR4) antagonists as potential therapeutics for intestinal inflammation. Janine S. Y. Tam, et al. Indian J Gastroenterol. 2021 Mar 5 :1-17. PMC7934812, F1
Text mining of the figure suggests these Homo sapiens genes: TLR4, TIRAP, MYD88, TRAF3, TRAF6, IRF3

Caption: Pathogen-associated molecular pattern toll-like receptor 4 signalling pathway in an enterocyte. LPS Lipopolysaccharide, TLR Toll-like receptor, TIRAP TIR domain–containing adaptor protein, TRAM TRIF-related adaptor molecule, MyD88 Myeloid differentiation primary-response protein 88, IKK Inhibitor of NF-κB-kinase complex, TRIF TIR -domain–containing adaptor protein inducing interferon-β, TBK1 TANK-binding kinase 1, NF-κB Nuclear factor-kappaB, IRF3 Interferon regulatory transcription factor 3
